Pathway: chorismate biosynthesis
Organism: Thermobifida fusca (strain YX)

Class: Metabolic intermediate biosynthesis

Sub-pathway: chorismate from D-erythrose 4-phosphate and phosphoenolpyruvate
Step 2 of 7: 3-dehydroquinate synthase, gene aroB (Tfu_1092), UniProt Q47QY7, EC 4.2.3.4
  7-phospho-2-dehydro-3-deoxy-D-arabino-heptonate = 3-dehydroquinate + phosphate [RHEA:21968]
  Cofactors: Co(2+), Zn(2+), NAD(+)
  Location: Cytoplasm
  Function: Catalyzes the conversion of 3-deoxy-D-arabino-heptulosonate 7-phosphate (DAHP) to dehydroquinate (DHQ).
  Evidence for the pathway: by sequence model
Step 5 of 7: Shikimate kinase, gene aroK (Tfu_1091), UniProt Q47QY8, EC 2.7.1.71
  shikimate + ATP = 3-phosphoshikimate + ADP + H(+) [RHEA:13121]
  Cofactors: Mg(2+)
  Location: Cytoplasm
  Function: Catalyzes the specific phosphorylation of the 3-hydroxyl group of shikimic acid using ATP as a cosubstrate.
  Evidence for the pathway: by sequence model
Step 7 of 7: Chorismate synthase, gene aroC (Tfu_1090), UniProt Q47QY9, EC 4.2.3.5
  5-O-(1-carboxyvinyl)-3-phosphoshikimate = chorismate + phosphate [RHEA:21020]
  Cofactors: FMNH2
  Evidence for the pathway: by sequence model
